Relations of Homo sapiens PRAMEF15 in Comparative Toxicogenomics Database, through Pathway Commons

PRAMEF15 is affected by Resveratrol [PMID 23557933]; butanal [PMID 26079696]; propanal [PMID 26079696].